Operon: yeaQ
Organism: Escherichia coli K-12 MG1655
Source: RegulonDB 14.5
Location: 1879007-1879255, reverse strand
Promoter sequences: the transcription start is the capital letter

Genes in order:
1. yeaQ (b1795): PF04226 family protein YeaQ

Transcription units:
- yeaQ; activated by ppGpp. Weak evidence.
